PTGIR: pathway-derived functional interactions
Reactome functional interaction network. Organism: Homo sapiens.

- PTGIR acts on [activation] PRKACA.
- PTGIR is acted on by [catalysis, same complex, shared input] GNAS, GNB1, GNG2.
- PTGIR is acted on by [catalysis, shared input] ADORA2B.
- PTGIR is acted on by [expression control] JUND.